Reaction: 4-Hydroxybenzoate <-> CO2 + Phenol (SABIO-RK)

Chlamydophila pneumoniae: 4-hydroxybenzoate decarboxylase (EC 4.1.1.61), CPn_0328 (Q9Z8L0). Source: Purification and characterization of a 4-hydroxybenzoate decarboxylase from Chlamydophila pneumoniae AR39 (PMID 17211544).
  - 4-Hydroxybenzoate => Phenol + CO2; recombinant; pH 7.5, 30 °C; concentration(4-Hydroxybenzoate) 0.0004 M, concentration(unknown compound) 2.3e-07 M, Km(4-Hydroxybenzoate) 0.00021 M, Vmax 1.983e-07 M s^-1 g^-1, specific enz. activity 8.433e-08 M s^-1 g^-1